Caption: Predicted flux distributions during the fermentative metabolism of glycerol by E. coli using the H2 evolution mode corresponding to the GEM utilized in Fig. (black text), 1,2‐PDO production mode in which the reversible menaquinol‐coupled hydrogenase reaction was removed from the GEM (orange text), and the H2 evolution mode in which flux through the fructose phosphate (FP) bypass was constrained to a maximum of 20% of the incoming glycerol transport flux (green text). Various glycerol dissimilation pathways are highlighted by shaded areas and included the GldA‐DhaKLM‐mediated pathway (grey), GlpK‐GlpABC‐mediated pathway (light purple) and the FP bypass (light blue). Abbreviations: 1,2‐PDO, 1,2‐propanediol; 2 dmmq8, 2‐demethylmenaquinone 8; 2 dmmql8, 2‐demethylmenaquinol 8; 2PG, 3‐phosphoglycerate; 3PG, 3‐phosphoglycerate; AcALD, acetaldehyde; AcCoA, acetyl‐CoA; AceP, acetyl phosphate; CoA, Coenzyme A; DHA, dihydroxyacetone; DHAP, DHA phosphate; F1,6‐BP, fructose‐1,6‐bisphosphate; F6‐P, fructose‐6‐phosphate; FUM, fumarate; G3P, glycerol‐3‐phosphate; GAP, glyceraldehyde‐3‐phosphate; MAL, malate; MG, methylglyoxal; mql8, menaquinol 8; mqn8, menaquinone 8; OAA, oxaloacetate; PEP, phosphoenolpyruvate; PGP, 3‐phosphoglyceroyl phosphate; PYR, pyruvate. The asterisk denotes precursor metabolite required for cell biosynthesis.
Paper: In silico and in vivo analyses reveal key metabolic pathways enabling the fermentative utilization of glycerol in Escherichia coli . James M. Clomburg, et al. Microb Biotechnol. 2022 Jan;15(1):289-304. PMC8719807, F3
Pathway figure: In silico and in vivo analyses reveal key metabolic pathways enabling the fermentative utilization of glycerol in Escherichia coli
